Left side:
- a 1,2-diacyl-sn-glycero-3-phospho-(1'-sn-glycerol) [1,2-diacyl-sn-glycero-3-phospho-(1'-sn-glycerol)(1−)]: CHEBI:64716; formula C8H12O10PR2, charge -1; SMILES *C(=O)OC[C@H](COP(=O)([O-])OC[C@@H](O)CO)OC(*)=O
- a 1,2-diacyl-sn-glycero-3-phosphoethanolamine [1,2-diacyl-sn-glycero-3-phosphoethanolamine zwitterion]: CHEBI:64612; formula C7H12NO8PR2, charge 0; SMILES [1*]C(=O)OC[C@H](COP(=O)([O-])OCC[NH3+])OC([2*])=O
Right side:
- a cardiolipin [cardiolipin(2−)]: CHEBI:62237; formula C13H16O17P2R4, charge -2; SMILES [1*]C(=O)OC[C@H](COP(=O)([O-])OCC(O)COP(=O)([O-])OC[C@@H](COC([3*])=O)OC([4*])=O)OC([2*])=O
- ethanolamine [ethanolaminium(1+)]: CHEBI:57603; formula C2H8NO, charge 1; SMILES [NH3+]CCO
Reaction SMILES (left to right): *C(=O)OC[C@H](COP(=O)([O-])OC[C@@H](O)CO)OC(*)=O.[1*]C(=O)OC[C@H](COP(=O)([O-])OCC[NH3+])OC([2*])=O>>[1*]C(=O)OC[C@H](COP(=O)([O-])OCC(O)COP(=O)([O-])OC[C@@H](COC([3*])=O)OC([4*])=O)OC([2*])=O.[NH3+]CCO
Status: approved, chemically balanced.

Enzymes curated in Swiss-Prot (1 proteins, 1 organisms):
- Escherichia coli (strain K12): clsC, Cardiolipin synthase C (P75919; experimental; PMID:22988102)

Literature: PMID:22988102

These participants make up RHEA:42972: a 1,2-diacyl-sn-glycero-3-phospho-(1'-sn-glycerol) + a 1,2-diacyl-sn-glycero-3-phosphoethanolamine = a cardiolipin + ethanolamine
Cross-references: EcoCyc RXN0-7012; MetaCyc RXN0-7012
